Possible Homo sapiens genes, matched automatically to the figure's text: ESR1, BRD4, GATA4, EP300, CBX3, PRDM9, PPARG, SMAD2, E2F4, TGFBR1, SMAD3, HES1, HES5, HEY, NRARP

Caption: This picture summarizes the predicted function of proteins interacting with circPSEN1s. It illustrates that circPSEN1s directly interact with specific proteins, namely FOXA1 (forkhead box A1), ESR1 (estrogen receptor 1), HNF1B (hepatocyte nuclear factor-1 beta), BRD4 (bromodomain containing 4), GATA4 (GATA binding protein 4), EP300 (E1A binding protein p300), CBX3 (chromobox 3), PRDM9 (PR/SET domain 9), and PPARG (peroxisome proliferator-activated receptor gamma). Consequently, these interactions predominantly influence the TGF-beta and Notch signaling pathways. Considering the notably elevated p-value associated with the Notch pathway and the well-established significance of TGF-β as a pathway indirectly regulated by circPSEN1s’ targeted miRNAs, we opted to give prominence to the depiction of these two pathways in the image. This decision is aimed at ensuring clarity and focus, avoiding unnecessary complexity.
Paper: Presenilin-1-Derived Circular RNAs: Neglected Epigenetic Regulators with Various Functions in Alzheimer’s Disease. Nima Sanadgol, et al. Biomolecules. 2023 Sep;13(9):1401. PMC10527059, F8
Pathway figure: Presenilin-1-Derived Circular RNAs: Neglected Epigenetic Regulators with Various Functions in Alzheimer’s Disease
